ABCA12 (Homo sapiens): relations recorded in Comparative Toxicogenomics Database
Gene-to-gene relations here were derived automatically, often by joining two papers through a shared chemical. They need not mean that one gene acts on the other.

ABCA12 has its expression controlled by PIK3CA [PMID 20453058]; TGFB1 [PMID 30165855].
ABCA12 is affected by (-)-demecolcine [PMID 23649840]; 17beta-estradiol [PMID 19619570, 21185374, 30165855]; 2,3,7,8-tetrachlorodibenzodioxine [PMID 19619570, 20106945, 23152189]; Arsenic [PMID 32525701]; CGP 52608 [PMID 28238834]; Docetaxel [PMID 19944135]; Lactic Acid [PMID 30851411]; S-(1,2-dichlorovinyl)-L-cysteine [PMID 35811015]; Vincristine [PMID 19944135, 23649840]; aflatoxin B1 [PMID 20106945, 22100608, 27153756, 32234424]; all-trans-retinoic acid [PMID 23724009]; amphotericin B [PMID 28534445]; aristolochic acid A [PMID 33212167]; arsenite(3-) [PMID 23974009]; atrazine [PMID 22378314]; avobenzone [PMID 31016361]; benzo[a]pyrene [PMID 20106945, 21632981, 22316170, 27901495, 32234424]; bisphenol A [PMID 22576693, 25181051, 29458080, 31601247]; butanal [PMID 26079696]; calcitriol [PMID 21592394]; cisplatin [PMID 27392435]; cyclosporin A [PMID 20106945]; ethyl methanesulfonate [PMID 23649840]; formaldehyde [PMID 23649840]; fulvestrant [PMID 31601247].
ABCA12 is affected by lipopolysaccharide [PMID 35811015]; lucanthone [PMID 21148553]; methyl methanesulfonate [PMID 23649840]; niclosamide [PMID 36318118]; paracetamol [PMID 29067470, 33387578]; perfluorononanoic acid [PMID 32588087]; quercetin [PMID 21632981]; sodium arsenite [PMID 29301061, 32844245]; sodium dodecyl sulfate [PMID 25377654]; testosterone [PMID 21592394]; valproic acid [PMID 29154799]; zoledronic acid [PMID 24714768].
ABCA12 is in a complex with RORA.